HYDH-MONOMER (cpd29304) in ModelSEED biochemistry

Formed in:
- HYDG-MONOMER + PHOSPHO-HYDH <=> HYDH-MONOMER + PHOSPHO-HYDG (rxn27934)
Consumed in:
- ATP + HYDH-MONOMER <=> ADP + PHOSPHO-HYDH (rxn27935)